# C22964 + Stearoyl-CoA <=> C22965 + CoA
KEGG reaction R13396

Equation
C22964 + Stearoyl-CoA <=> C22965 + CoA

Compounds
* CoA (C00010, C21H36N7O16P3S)
* Stearoyl-CoA (C00412, C39H70N7O17P3S)
* C22964 (C22964)
* C22965 (C22965, C57H104N3O39P3(R1)(R2))

Pathways
* rn00563
* Glycosylphosphatidylinositol (GPI)-anchor biosynthesis
* rn01100
* Metabolic pathways

Modules
* M00983
* GPI-anchor remodeling

Enzymes
* (EC 2.3.1.-)

Orthologs
* post-GPI attachment to proteins factor 2 (PGAP2, K23552): human PGAP2

Comment
* acyltransferase

References
* Kinoshita T and Fujita M. Biosynthesis of GPI-anchored proteins: special emphasis on GPI lipid remodeling. J Lipid Res 57:6-24 (2016) DOI: 10.1194/jlr.R063313 PMID:26563290
